TCP11: innate immunity interactions
Curated in InnateDB. Organism: Homo sapiens.

APP physically associates with TCP11 (physical association). protein array, PMID 21832049